Lpcat2, lysophosphatidylcholine acyltransferase 2 (Rattus norvegicus)
============================================================

Lipid-related gene in the LIPID MAPS Proteome Database (LMP013650). Gene ID 100359680. UniProt F1LN03.

Synonyms: LPCAT-2; RGD1563994;
Alternate names: lysophosphatidylcholine acyltransferase 2; lysoPAFAT; 1-AGPAT 11; LPC acyltransferase 2; 1-AGP acyltransferase 11; acyltransferase-like 1-A; lysoPC acyltransferase 2; acetyl-CoA:lyso-PAF acetyltransferase; 1-acylglycerophosphocholine O-acyltransferase; 1-acylglycerol-3-phosphate O-acyltransferase 11; 1-alkylglycerophosphocholine O-acetyltransferase; acetyl-CoA:lyso-platelet-activating factor acetyltransferase;
Map Location: 19p11
KEGG pathways: Ether lipid metabolism; Glycerophospholipid metabolism; Metabolic pathways
Reactome pathways: Acyl chain remodelling of PC; Glycerophospholipid biosynthesis; Metabolism; Metabolism of lipids and lipoproteins; Phospholipid metabolism
GO function: 1-acylglycerophosphocholine O-acyltransferase activity (IEA); 1-alkylglycerophosphocholine O-acetyltransferase activity (IEA); calcium ion binding (IEA)
GO process: membrane organization (IEA); phosphatidylcholine acyl-chain remodeling (IEA); platelet activating factor biosynthetic process (IEA)
GO component: endoplasmic reticulum (IEA); Golgi stack (IEA); lipid particle (IEA)
Domains: EF-Hand 1, calcium-binding site; EF-hand domain; EF-hand domain pair; Phospholipid/glycerol acyltransferase